SEED subsystem: Alkaloid biosynthesis from L-lysine

No related organisms in Seed

Plants. Not known branches toward :biosynthesis of lupinate, N-methylpelletierine, anapheline;
Slaframine biosynthesis

Herbert RB. Related Articles, Links
Abstract The biosynthesis of plant alkaloids and nitrogenous microbial metabolites.
Nat Prod Rep. 2003 Oct;20(5):494-508. Review.